Ortholog: mitogen-activated protein kinase kinase kinase 9
KEGG ortholog K04417
Symbol: MAP3K9, MLK1
EC: 2.7.11.25

## Pathways
- MAPK signaling pathway (map04010)
- MAPK signaling pathway - fly (map04013)
- Axon regeneration (map04361)

## Functional classification
- KEGG Orthology (KO) > Brite Hierarchies > Protein families: metabolism > Protein kinases
- Enzymes > 2. Transferases > 2.7  Transferring phosphorus-containing groups > 2.7.11  Protein-serine/threonine kinases > 2.7.11.25  mitogen-activated protein kinase kinase kinase
- Protein kinases > Serine/threonine kinases: TKL group > MLK family

## Genes in model organisms
- Homo sapiens (human): MAP3K9
- Mus musculus (house mouse): Map3k9
- Drosophila melanogaster (fruit fly): slpr
- Caenorhabditis elegans (nematode): mlk-1
- Rattus norvegicus (rat): Map3k9
- Danio rerio (zebrafish): map3k9

## Cross-references
- GO: 0004709

## References
- Durkin JT et al. Phosphoregulation of mixed-lineage kinase 1 activity by multiple phosphorylation in the activation loop. Biochemistry 43:16348-55 (2004) doi:10.1021/bi049866y
